A compound

Properties:
Formula: C43H42O22
Exact mass: 910.2168
Mol weight: 910.78

This compound is Carthamin.
KEGG compound C16941

Cross-references:
CAS: 36338-96-2
PubChem: 96023430
ChEBI: 80810
KNApSAcK: C00006339
J-GLOBAL: J208.211J
